# hsa-miR-497
Organism: Homo sapiens
Identifier: MIMAT0002820

Regulation collected from pathway and interaction resources:
ESR1 (Estrogen receptor) induces transcription of hsa-miR-497 [TransmiR; PMID 27456360]
HIF1A (Hypoxia-inducible factor 1-alpha) induces transcription of hsa-miR-497 [TransmiR; PMID 25080009]
MYC (Myc proto-oncogene protein) represses transcription of hsa-miR-497 [TransmiR; PMID 18066065]